Pathway figure: Dopaminergic neuron cell metabolism pathway
Paper: Dopaminergic Dysfunction in Mammalian Dopamine Neurons Induced by Simazine Neurotoxicity. Xueting Li, et al. Int J Mol Sci. 2017 Nov;18(11):2404. PMC5713372, F8

Caption: Dopaminergic neuron cell metabolism pathway. DYT5b and AADC participate in the synthesis of dopamine; MAO and COMT degrade a part of redundant dopamine through enzymolysis; DAT and VMAT2 retake and store a part of redundant dopamine in vesicles.
